K-252 biosynthesis

Organisms with evidence: Chromobacterium violaceum ATCC 12472, Streptomyces sp. TP-A0274, Nonomuraea longicatena
Source: MetaCyc
The source copy stores no step order; order and directions below are inferred from shared metabolites.

Reaction steps:
1. L-tryptophan + oxygen => H+ + 2-imino-3-(indol-3-yl)propanoate + hydrogen peroxide (EC 1.4.3.23; RXN-10922)
   enzyme: L-tryptophan oxidase [Chromobacterium violaceum], encoded by vioA (CV_3274); cofactors: FAD
   enzyme: L-tryptophan oxidase, gene not recorded (protein L-amino acid oxidase)
   enzyme: L-tryptophan oxidase [Streptomyces sp. TP-A0274], encoded by staO (Q83WG4)
   enzyme: L-tryptophan oxidase [Nonomuraea longicatena], encoded by nokA
2. 2 2-imino-3-(indol-3-yl)propanoate + hydrogen peroxide => N-[2-(carboxylatoamino)-1,2-bis(1H-indol-3-yl)ethyl]carbamate + 2 H2O (EC 1.21.98.2; RXN-18167)
   enzyme: N-[2-(carboxylatoamino)-1,2-bis(1H-indol-3-yl)ethyl]carbamate synthase [Chromobacterium violaceum], encoded by vioB (CV_3273); cofactors: heme b, Fe2+
   enzyme: chromopyrrolic acid synthase, gene not recorded
   enzyme: chromopyrrolate synthase [Streptomyces sp. TP-A0274], encoded by staD (Q8GRF3); cofactors: heme b
   enzyme: chromopyrrolic acid synthase [Nonomuraea longicatena], encoded by nokB
3. N-[2-(carboxylatoamino)-1,2-bis(1H-indol-3-yl)ethyl]carbamate + H+ <=> chromopyrrolate + ammonium (RXN-18168; spontaneous)
4. chromopyrrolate + 2 oxygen + 2 NADH + 4 H+ => K-252c + 2 CO2 + 3 H2O + 2 NAD+ (RXN-10924)
   enzyme: StaC monooxygenase [Streptomyces sp. TP-A0274], encoded by staC (A3KBE8); cofactors: FAD
   enzyme: K252c synthase [Streptomyces sp. TP-A0274], encoded by staP (Q83WG3); cofactors: heme b
   enzyme: K252c synthase, gene not recorded (protein cytochrome P-450 NokC)
   enzyme: NokD monooxygenase, gene not recorded
   enzyme: NokD monooxygenase [Nonomuraea longicatena], encoded by nokC, nokD
5. K-252c + dTDP-2-deoxy-5-keto-dihydrostreptose => 2-deoxy-5-keto-dihydrostreptosyl-K252c + dTDP (RXN-10926)
   enzyme: 2-deoxy-dihydrostreptosyl transferase, gene not recorded (protein NokL glycosyltransferase)
   enzyme: 2-deoxy-dihydrostreptosyl transferase [Nonomuraea longicatena], encoded by nokL
6. 2-deoxy-5-keto-dihydrostreptosyl-K252c + an oxidized unknown electron carrier => K252b + a reduced unknown electron carrier (RXN-10927)
   enzyme: C-N ligase, gene not recorded (protein NokJ cytochrome P450)
   enzyme: C-N ligase [Nonomuraea longicatena], encoded by nokJ
7. K252b + a methylated methyl donor => K252a + a demethylated methyl donor (RXN-10928)
   enzyme: K252b methyltransferase, gene not recorded
   enzyme: K252b methyltransferase [Nonomuraea longicatena], encoded by nokK
8. dTDP-β-L-rhamnose + K-252c => H+ + K252d + dTDP (RXN-10925)
   enzyme: dTDP-α-L-rhamnose:K252c rhamnosyl transferase, gene not recorded (protein NokL glycosyltransferase)
   enzyme: dTDP-alpha-L-rhamnose:K252c rhamnosyl transferase [Nonomuraea longicatena], encoded by nokL
   follows step 4

Genes (13): vioA, staO, nokA, vioB, staD, nokB, staC, staP, nokC, nokD, nokL, nokJ, nokK

Identifier: PWY-6345
Synonyms: K-252c biosynthesis; K-252b biosynthesis; K-252a biosynthesis; K-252d biosynthesis
Pathway class: Antibiotic Biosynthesis
Expected taxonomic range: Actinobacteria
